# IMP
Type: small molecule
Organism: Homo sapiens
Identifier: CHEBI:17202

Curated causal relations that act on it:
- AMPD1 (AMP deaminase 1) up-regulates the quantity of IMP (small molecule) by chemical modification.
  Evidence (PMID 1631143; Homo sapiens, skeletal muscle): AMP deaminase (AMPD; EC 3.5.4.6) is encoded by a multigene family in mammals. The AMPD1 gene is expressed at high levels in skeletal muscle, where this enzyme is thought to play an important role in energy metabolism. AMP deaminase (AMPD; EC 3.5.4.6), an enzyme that catalyzes deamination of AMP to IMP, and the purine nucleotide cycle, of which AMPD is one component, play a central role in purine nucleotide interconversion in eukaryotic cells.
  Evidence (PMID 26321268; Homo sapiens): AMP deaminase (AMPD; EC 3.5.4.6) catalyzes hydrolysis of the amino group from the adenine ring of AMP resulting in production of inosine 5'-monophosphate (IMP) and ammonia.
- AMPD2 (AMP deaminase 2) up-regulates the quantity of IMP (small molecule) by chemical modification.
  Evidence (PMID 26321268; Homo sapiens): AMP deaminase (AMPD; EC 3.5.4.6) catalyzes hydrolysis of the amino group from the adenine ring of AMP resulting in production of inosine 5'-monophosphate (IMP) and ammonia.
- AMPD3 (AMP deaminase 3) up-regulates the quantity of IMP (small molecule) by chemical modification.
  Evidence (PMID 26321268; Homo sapiens): AMP deaminase (AMPD; EC 3.5.4.6) catalyzes hydrolysis of the amino group from the adenine ring of AMP resulting in production of inosine 5'-monophosphate (IMP) and ammonia.
- ATIC (Bifunctional purine biosynthesis protein ATIC) up-regulates the quantity of IMP (small molecule) by chemical modification.
  Evidence (PMID 33179964; Homo sapiens): The last two steps in the pathway are catalyzed by the bifunctional AICAR transformylase/IMP cyclohydrolase (ATIC). The transformylase domain of the enzyme first catalyzes the conversion of AICAR to formylaminoimida zole-4-carboxamide ribonucleotide (FAICAR) using the N10-formyltetrahydrofolate. Then, the cyclohydrolase domain closes the purine ring to form IMP.
- GMPR (GMP reductase 1) up-regulates the quantity of IMP (small molecule) by chemical modification.
  Evidence (PMID 33369428; Homo sapiens): The human GMPR enzyme maintains the intracellular balance between the adenine and guanine nucleotide pools. The chemical reaction of this enzyme proceeds by deamination and hydride transfer steps. In deamination, the thiol group of Cys186 reacts on C2 of 5GP to form an intermediate E-XMP. In the second step, nicotinamide moves adjacent to C2 of E-XMP to allow hydride ion transfer, resulting in the production of inosine-5′-monophosphate (IMP) (Figure S4).
- HPRT1 (Hypoxanthine-guanine phosphoribosyltransferase) up-regulates the quantity of IMP (small molecule) by chemical modification.
  Evidence (PMID 10338013; Homo sapiens): Hypoxanthine phosphoribosyltransferase @HGPRTase; EC 2.4.2.8; hypoxanthine pyrophosphate phosphoribosyltransferase# is a purine salvage enzyme that catalyzes the reversible transfer of the 5-phosphoribosyl group between a-d-5-phosphoribosyl-1- pyrophosphate ~PRPP! and a purine base ~hypoxanthine or guanine! to form a purine nucleotide @inosine monophosphate ~IMP! or guanosine monophosphate ~GMP!#.
- MAPDA (N6-Methyl-AMP deaminase) up-regulates the quantity of IMP (small molecule) by chemical modification.
  Evidence (PMID 29884623; Homo sapiens): We show that Arabidopsis thaliana and human cells require an N6-mAMP deaminase (ADAL, renamed MAPDA) to catabolize N6-mAMP to inosine monophosphate in vivo by hydrolytically removing the aminomethyl group.
- 5-formamido-1-(5-phospho-D-ribosyl)imidazole-4-carboxamide(2-) (small molecule) up-regulates the quantity of IMP (small molecule) as its precursor.
  Evidence (PMID 33179964; Homo sapiens): The last two steps in the pathway are catalyzed by the bifunctional AICAR transformylase/IMP cyclohydrolase (ATIC). The transformylase domain of the enzyme first catalyzes the conversion of AICAR to formylaminoimida zole-4-carboxamide ribonucleotide (FAICAR) using the N10-formyltetrahydrofolate. Then, the cyclohydrolase domain closes the purine ring to form IMP.
- 5-phospho-α-D-ribose 1-diphosphate (small molecule) up-regulates the quantity of IMP (small molecule) as its precursor.
  Evidence (PMID 10338013; Homo sapiens): Hypoxanthine phosphoribosyltransferase @HGPRTase; EC 2.4.2.8; hypoxanthine pyrophosphate phosphoribosyltransferase# is a purine salvage enzyme that catalyzes the reversible transfer of the 5-phosphoribosyl group between a-d-5-phosphoribosyl-1- pyrophosphate ~PRPP! and a purine base ~hypoxanthine or guanine! to form a purine nucleotide @inosine monophosphate ~IMP! or guanosine monophosphate ~GMP!#.
- AMP (small molecule) up-regulates the quantity of IMP (small molecule) as its precursor.
  Evidence (PMID 26321268; Homo sapiens): AMP deaminase (AMPD; EC 3.5.4.6) catalyzes hydrolysis of the amino group from the adenine ring of AMP resulting in production of inosine 5'-monophosphate (IMP) and ammonia.
- adenosine 5'-monophosphate (small molecule) up-regulates the quantity of IMP (small molecule) as its precursor.
  Evidence (PMID 1631143; Homo sapiens, skeletal muscle): AMP deaminase (AMPD; EC 3.5.4.6) is encoded by a multigene family in mammals. The AMPD1 gene is expressed at high levels in skeletal muscle, where this enzyme is thought to play an important role in energy metabolism. AMP deaminase (AMPD; EC 3.5.4.6), an enzyme that catalyzes deamination of AMP to IMP, and the purine nucleotide cycle, of which AMPD is one component, play a central role in purine nucleotide interconversion in eukaryotic cells.
- guanosine 5'-monophosphate(2-) (small molecule) up-regulates the quantity of IMP (small molecule) as its precursor.
  Evidence (PMID 33369428; Homo sapiens): The human GMPR enzyme maintains the intracellular balance between the adenine and guanine nucleotide pools. The chemical reaction of this enzyme proceeds by deamination and hydride transfer steps. In deamination, the thiol group of Cys186 reacts on C2 of 5GP to form an intermediate E-XMP. In the second step, nicotinamide moves adjacent to C2 of E-XMP to allow hydride ion transfer, resulting in the production of inosine-5′-monophosphate (IMP) (Figure S4).
- hypoxanthine (small molecule) up-regulates the quantity of IMP (small molecule) as its precursor.
  Evidence (PMID 10338013; Homo sapiens): Hypoxanthine phosphoribosyltransferase @HGPRTase; EC 2.4.2.8; hypoxanthine pyrophosphate phosphoribosyltransferase# is a purine salvage enzyme that catalyzes the reversible transfer of the 5-phosphoribosyl group between a-d-5-phosphoribosyl-1- pyrophosphate ~PRPP! and a purine base ~hypoxanthine or guanine! to form a purine nucleotide @inosine monophosphate ~IMP! or guanosine monophosphate ~GMP!#.
- ADSS1 (Adenylosuccinate synthetase isozyme 1) down-regulates the quantity of IMP (small molecule) by chemical modification.
  Evidence (PMID 10496970; Homo sapiens): Adenylosuccinate synthetase catalyzes the first committed step in the de novo biosynthesis of AMP, thermodynamically coupling the hydrolysis of GTP to the formation of adenylosuccinate from l-aspartate and IMP.
- ADSS2 (Adenylosuccinate synthetase isozyme 2) down-regulates the quantity of IMP (small molecule) by chemical modification.
  Evidence (PMID 10496970; Homo sapiens): Adenylosuccinate synthetase catalyzes the first committed step in the de novo biosynthesis of AMP, thermodynamically coupling the hydrolysis of GTP to the formation of adenylosuccinate from l-aspartate and IMP.
- IMPDH1 (Inosine-5'-monophosphate dehydrogenase 1) down-regulates the quantity of IMP (small molecule) by chemical modification.
  Evidence (PMID 19480389; Homo sapiens): IMPDH controls the gateway to guanine nucleotides, making it an "enzyme of consequence" for virtually every organism. The IMPDH-catalyzed conversion of IMP to XMP is the first committed and rate-limiting step in guanine nucleotide biosynthesis. XMP is subsequently converted to GMP by the action of GMP synthetase (GMPS).
- IMPDH2 (Inosine-5'-monophosphate dehydrogenase 2) down-regulates the quantity of IMP (small molecule) by chemical modification.
  Evidence (PMID 19480389; Homo sapiens): IMPDH controls the gateway to guanine nucleotides, making it an "enzyme of consequence" for virtually every organism. The IMPDH-catalyzed conversion of IMP to XMP is the first committed and rate-limiting step in guanine nucleotide biosynthesis. XMP is subsequently converted to GMP by the action of GMP synthetase (GMPS).